Glycerolipid metabolism in Synechocystis sp. PCC 6803
Subsystem of iSynCJ816, a genome-scale metabolic model of Synechocystis sp. PCC 6803. It holds 2 reactions and 2 genes.
The model file names no subsystems; reactions are grouped by the subsystem or pathway that their identifiers have in BiGG, VMH, KEGG or MetaCyc, so a group may be only a fragment of its pathway.

reaction | equation | compartment | EC | gene rule | PMID
GLYALDDr: D-Glyceraldehyde dehydrogenase | D-Glyceraldehyde + H2O + NAD+ <=> (R)-Glycerate + 2 H+ + NADH | cytosol | 1.2.1.3 | SGL_RS15360 | -
ALCD19y: Alcohol dehydrogenase  glycerol  NADP | D-Glyceraldehyde + H+ + NADPH => Glycerol + NADP+ | cytosol | 1.1.1.372, 1.1.1.72, 1.1.1.21, 1.1.1.2 | SGL_RS11340 | -